Other Cl−-involved reactions
The utilization of ions in seawater for electrocatalysis. Linsen Huang, et al. Natl Sci Rev. 2025 Dec;12(12). PMC12684175, F6

Other Cl−-involved reactions. (a) Schematic diagram of alkynes electrooxidation to α,α-dichloroketones in seawater. Reproduced with permission from [83]. Copyright 2024, American Chemical Society. (b) Cl· radical-mediated C(sp3)−H bond chlorination pathway for cyclohexane. Reproduced with permission from [84]. Copyright 2023, Springer Nature. (c) Selective anodic chlorination reactions and side OER. Reproduced with permission from [87]. Copyright 2025, American Chemical Society. (d) Proposed reaction pathways for the hydrogenolysis and hydrogenation of 5-hydroxymethylfurfural. HAT: hydrogen atom transfer; PCET: proton-coupled electron transfer. Reproduced with permission from [89]. Copyright 2023, American Chemical Society
